Organism: Staphylococcus aureus (strain MW2)

Sub-pathway: L-ornithine and urea from L-arginine
Step 1 of 1: Arginase, gene arg (MW2091), UniProt Q8NVE3, EC 3.5.3.1
  L-arginine + H2O = urea + L-ornithine [RHEA:20569]
  Cofactors: Mn(2+)
  Regulation: Allosterically activated by L-arginine.
  Function: Catalyzes the hydrolysis of L-arginine into urea and L-ornithine.
  Evidence for the pathway: by similarity

Pathway: urea cycle (nitrogen metabolism) in Staphylococcus aureus (strain MW2).
